Organism: Homo sapiens
Source: CollecTRI2
Regulator class: transcription cofactor
Content: signed links from curated resources and from text mining of abstracts (ExTRI2); counts in brackets are statements of an increase or a decrease

Activated targets (11):
- CYP1A2 (cytochrome P450 family 1 subfamily A member 2): ExTRI2 (2 up, 0 down); PMID 15177283
- TP53 (tumor protein p53): ExTRI2; PMID 30118500
- MIR10B (microRNA 10b): ExTRI2; PMID 35482409
- ALPL (alkaline phosphatase, biomineralization associated): ExTRI2; PMID 27012618
- CYP3A4 (cytochrome P450 family 3 subfamily A member 4): ExTRI2 (2 up, 0 down); PMID 15089038
- HSPA4 (heat shock protein family A (Hsp70) member 4): ExTRI2 (5 up, 2 down); PMID 36552355, 22022600, 20618441, 9774392, 18258197, 9578579, 24854538, 30722569 and 1 more
- HSP90B2P (heat shock protein 90 beta family member 2, pseudogene): ExTRI2; PMID 30743541
- PDGFB (platelet derived growth factor subunit B): ExTRI2; PMID 2477688
- DNAH8 (dynein axonemal heavy chain 8): ExTRI2 (4 up, 0 down); PMID 11754079, 9774392, 9578579, 17050614, 21191678, 20618441
- CFTR (CF transmembrane conductance regulator): ExTRI2; PMID 12069690, 15126691
- HSPA8 (heat shock protein family A (Hsp70) member 8): ExTRI2; PMID 20618441, 11754079

Repressed targets (10):
- AKT1 (AKT serine/threonine kinase 1): ExTRI2; PMID 19661690
- AR (androgen receptor): ExTRI2; PMID 31395886
- DNAJC3 (DnaJ heat shock protein family (Hsp40) member C3): ExTRI2; PMID 9920933
- ERRFI1 (ERBB receptor feedback inhibitor 1): ExTRI2 (1 up, 8 down); PMID 26239118
- HSF1 (heat shock transcription factor 1): ExTRI2; PMID 33332552
- HSPA1B (heat shock protein family A (Hsp70) member 1B): ExTRI2; PMID 17050614
- LINC00473 (long independently transcribed non-coding RNA 473): ExTRI2 (1 up, 1 down); PMID 35167623
- MAPT (microtubule associated protein tau): ExTRI2 (0 up, 2 down); PMID 37852393, 26577520
- MIR375 (microRNA 375): ExTRI2 (0 up, 3 down); PMID 30763770
- SNCA (synuclein alpha): ExTRI2; PMID 16678164, 33177717

Targets with no sign in the literature, given a positive sign by the database's default rules (5):
- ERN1 (endoplasmic reticulum to nucleus signaling 1): ExTRI2; PMID 36398258
- PDCD5 (programmed cell death 5): ExTRI2; PMID 26775586
- DNAJC17 (DnaJ heat shock protein family (Hsp40) member C17): ExTRI2; PMID 29773831
- ANK2 (ankyrin 2): ExTRI2; PMID 15075330
- TRIM21 (tripartite motif containing 21): ExTRI2; PMID 9774392

Regulator: DNAJB1 (DnaJ heat shock protein family (Hsp40) member B1)
